EID3 (EP300 interacting inhibitor of differentiation 3)
Signalling relations curated in SPIKE. Organism: Homo sapiens.

Interacts with: EEF1G (Y2H) [PMID 16169070]; APPBP2 (Y2H) [PMID 16189514]